Pathway: glycerol degradation via glycerol kinase pathway
Organism: Ectopseudomonas mendocina (strain ymp) (Pseudomonas mendocina)

Class: Polyol metabolism

Sub-pathway: sn-glycerol 3-phosphate from glycerol
Step 1 of 1: Glycerol kinase, gene glpK (Pmen_3345), UniProt A4XXN1, EC 2.7.1.30
  glycerol + ATP = sn-glycerol 3-phosphate + ADP + H(+) [RHEA:21644]
  Regulation: Inhibited by fructose 1,6-bisphosphate (FBP).
  Evidence for the pathway: by sequence model
